midecamycin + ATP = midecamycin 2'-O-phosphate + ADP + H(+)
Rhea reaction RHEA:88815

Left side:
- midecamycin [midecamycin(1+)]: CHEBI:760558; formula C41H68NO15, charge 1
- ATP [ATP(4−)]: CHEBI:30616; formula C10H12N5O13P3, charge -4; SMILES Nc1ncnc2c1ncn2[C@@H]1O[C@H](COP(=O)([O-])OP(=O)([O-])OP(=O)([O-])[O-])[C@@H](O)[C@H]1O
Right side:
- midecamycin 2'-O-phosphate [midecamycin 2'-O-phosphate(1-)]: CHEBI:760559; formula C41H67NO18P, charge -1
- ADP [ADP(3−)]: CHEBI:456216; formula C10H12N5O10P2, charge -3; SMILES Nc1ncnc2c1ncn2[C@@H]1O[C@H](COP(=O)([O-])OP(=O)([O-])[O-])[C@@H](O)[C@H]1O
- H(+) [hydron]: CHEBI:15378; formula H, charge 1; SMILES [H+]
Status: approved, chemically balanced.

Literature: PMID:1330822
